Regulon: RhaS regulon
Species: Citrobacter koseri ATCC BAA-895
Database: RegPrecise 3
Biological process: Rhamnose utilization
Effector: Rhamnose
Regulator family: AraC
Regulator locus tag: CKO_03099
Regulog: RhaS - Enterobacteriales
Regulator type: Transcription factor
Regulation mode: activator
Size: 5 genes in 4 operons
Method: comparative genomics reconstruction; positions are relative to the first gene's start codon

Regulated operons:
Operon rhaB
  Site: ACCTTTGCCTCCTTGCCA-(15)-TGTCAGTAACAGGAAGGT at -160 (score 10.7)
  rhaB (CKO_03100): Rhamnulokinase (EC 2.7.1.5)
Operon rhiT-rhiN
  Site: CTCTTTGTATTTTTGCCA-(15)-TGGCAAAAATGAAAAGGT at -147 (score 11)
  rhiT (CKO_01081): Rhamnogalacturonide transporter
  rhiN (CKO_01082): Rhamnogalacturonyl hydrolase (EC 3.2.1.172)
Operon rhaS
  Site: ACCTTCCTGTTACTGACA-(15)-TGGCAAGGAGGCAAAGGT at -245 (score 10.5)
  rhaS (CKO_03099): L-rhamnose operon transcriptional activator RhaS, AraC family
Operon rhaT
  Site: ATAACGTGCTGGTTGCCA-(15)-CGGCAATCCTCAAAAGGT at -126 (score 8.5)
  rhaT (CKO_03094): L-rhamnose:proton symporter
